Bovine Endometrial Cell Receptors and Signaling Pathways as a Nanotherapeutic Exploration against Dairy Cow Postpartum Endometritis
Modulation of Bovine Endometrial Cell Receptors and Signaling Pathways as a Nanotherapeutic Exploration against Dairy Cow Postpartum Endometritis. Ayodele Olaolu Oladejo, et al. Animals (Basel). 2021 Jun;11(6):1516. PMC8224678, F1

The mechanism of pathogen molecular recognition by Toll-like receptors triggering cellular signaling pathways activation (26,48). The mechanism of PAMP stimulating the cell receptor with their major transduction by biomolecules, which induced various isoforms of the signaling pathway and led to upregulation of pro-inflammatory cytokines and chemokines. The delivery of nanodrugs in suppressing inflammatory response in any part of the signaling pathways is essential in nanotherapeutic development against endometritis.

Possible Homo sapiens genes, matched automatically to the figure's text: TLR2, TLR9, TLR7, TLR3, TANK, TIRAP, MKKS, TRAF6, TLR6, NAIP, NLRP3
